EC 1.14.11.1: gamma-butyrobetaine dioxygenase (BRENDA) (part 2 of 3)

Inhibitors (-) (continued):
- p-aminomethylbenzoic acid (1.2 mmol/kg reduces the conversion of 4-dimethylaminobutyric acid to 4-dimethylamino-3-hydroxybutyric acid from 62.6% to 46.8%); Rattus norvegicus [Debreceni 2005]
- p-chloromercuribenzoate (inactivates enzyme completely at 0.1 mM); Rattus norvegicus [Lindstedt 1970]
- p-chloromercuriphenylsulfonate (inactivates enzyme completely at 0.1 mM); Rattus norvegicus [Lindstedt 1970]
- Pb2+; Bos taurus [Kondo 1981]
- phosphate; Rattus norvegicus [Wehbie 1988]
- Pyridine 2,4-dicarboxylate; Homo sapiens [Rydzik 2012]
- Pyridine-2,4-dicarboxylate; Pseudomonas sp. [Ng 1991]
- Quinacrine; Rattus norvegicus [Lindstedt 1967]
- Sn2+; Bos taurus [Kondo 1981]
- structure analogues of gamma-butyrobetaine and 2-oxoglutarate; Rattus norvegicus, Pseudomonas sp. [Lindstedt 1970, Ng 1991]
- Succinic semialdehyde; Rattus norvegicus [Lindstedt 1970]
- thiram; Homo sapiens [Rydzik 2014a]
- Zn2+; Bos taurus [Kondo 1981]
- ZnCl2 (1 mM, complete inhibition); Mus musculus [van Vlies 2006]

Ki:
- 0.0002 mM for Pyridine-2,4-dicarboxylate; Pseudomonas sp. [Ng 1991]
- 0.0006 mM for 3,4-dihydroxybenzoate; Pseudomonas sp. [Ng 1991]
- 0.016 mM for 3-(1,1,1-trimethylhydrazin-1-ium-2-yl)propanoate (pH 7.0, 37°C, recombinant enzyme); Homo sapiens [Tars 2014]
- 0.024 mM for 4-Trimethylammoniobutanoate (pH 7.5, temperature not specified in the publication); Homo sapiens [Rydzik 2014c]
- 0.125 mM for 4-Trimethylammoniobutanoate (pH 7.5, temperature not specified in the publication); Pseudomonas sp. [Rydzik 2014c]
- 0.136 mM for (3R)-3-fluoro-4-(trimethylammonio)butanoate (pH 7.5, temperature not specified in the publication); Homo sapiens [Rydzik 2014c]
- 0.226 mM for 3-carboxy-N-(fluoromethyl)-N,N-dimethylpropan-1-aminium (pH 7.5, temperature not specified in the publication); Homo sapiens [Rydzik 2014c]

IC50:
- 0.00009 mM for 3-(1,1,1,2-tetramethylhydrazin-1-ium-2-yl)propanoate (pH 7.0, 37°C, recombinant enzyme); Homo sapiens [Tars 2014]
- 0.0001 mM for N,N,N-trimethyl-3-phosphonopropan-1-aminium (pH 7.0, 37°C, recombinant enzyme); Homo sapiens [Tars 2014]
- 0.000153 mM for AR692B (pH and temperature not specified in the publication); Homo sapiens [Rydzik 2014b]
- 0.0002 mM for N-(3-hydroxypyridine-2-carbonyl)-S-[(pyridin-2-yl)methyl]-L-cysteine (pH and temperature not specified in the publication); Homo sapiens [Lesniak 2019]
- 0.00026 mM for 3-carboxy-N-(2-chloroethyl)-N,N-dimethylpropan-1-aminium (pH 7.0, 37°C, recombinant enzyme); Homo sapiens [Tars 2014]
- 0.00049 mM for 1-(3-carboxypropyl)-1-methylpyrrolidin-1-ium (pH 7.0, 37°C, recombinant enzyme); Homo sapiens [Tars 2014]
- 0.0005 mM for N-(3-hydroxypyridine-2-carbonyl)-L-phenylalanine (pH and temperature not specified in the publication); Homo sapiens [Rydzik 2014b]
- 0.00052 mM for [3-(trimethylammonio)propyl]phosphinate (pH 7.0, 37°C, recombinant enzyme); Homo sapiens [Tars 2014]
- 0.00053 mM for [3-(ethyldimethylammonio)propyl]phosphinate (pH 7.0, 37°C, recombinant enzyme); Homo sapiens [Tars 2014]
- 0.00061 mM for 3-carboxy-N-(2-fluoroethyl)-N,N-dimethylpropan-1-aminium (pH 7.0, 37°C, recombinant enzyme); Homo sapiens [Tars 2014]
- 0.00081 mM for 4-(cyclobutyldimethylammonio)butanoate (pH 7.0, 37°C, recombinant enzyme); Homo sapiens [Tars 2014]
- 0.00083 mM for ebselen (pH 7.0, 22°C, 20 min); Homo sapiens [Rydzik 2014a]
- 0.0009 mM for Isoquinoline (pH and temperature not specified in the publication); Homo sapiens [Lesniak 2019]
- 0.0012 mM for N-(1-chloro-4-hydroxyisoquinoline-3-carbonyl)glycine (pH 7.5, temperature not specified in the publication, recombinant enzyme); Homo sapiens [Khan 2016]
- 0.0012 mM for N-(2-bromoethyl)-3-carboxy-N,N-dimethylpropan-1-aminium (pH 7.0, 37°C, recombinant enzyme); Homo sapiens [Tars 2014]
- 0.0014 mM for 4-[dimethyl(prop-2-yn-1-yl)ammonio]butanoate (pH 7.0, 37°C, recombinant enzyme); Homo sapiens [Tars 2014]
- 0.0017 mM for 3-(trimethylammonio)propane-1-sulfonate (pH 7.0, 37°C, recombinant enzyme); Homo sapiens [Tars 2014]
- 0.0018 mM for N-(3-hydroxypyridine-2-carbonyl)-L-glutamic acid (pH and temperature not specified in the publication); Homo sapiens [Rydzik 2014b]
- 0.002 mM for N-(3-hydroxypyridine-2-carbonyl)-L-phenylalanine (pH and temperature not specified in the publication); Homo sapiens [Rydzik 2014b]
- 0.0021 mM for 4-(cyclopropyldimethylammonio)butanoate (pH 7.0, 37°C, recombinant enzyme); Homo sapiens [Tars 2014]
- 0.0027 mM for 4-(allyldimethylammonio)butanoate (pH 7.0, 37°C, recombinant enzyme); Homo sapiens [Tars 2014]
- 0.0028 mM for 3-(2-ethyl-1,1,1-trimethylhydrazin-1-ium-2-yl)propanoate (pH 7.0, 37°C, recombinant enzyme); Homo sapiens [Tars 2014]
- 0.0029 mM for benzeneselenenyl chloride (pH 7.0, 22°C, 20 min); Homo sapiens [Rydzik 2014a]
- 0.003 mM for benzeneselenenyl bromide (pH 7.0, 22°C, 20 min); Homo sapiens [Rydzik 2014a]
- 0.0031 mM for 3-(1,1,2-trimethyl-1-propylhydrazin-1-ium-2-yl)propanoate (pH 7.0, 37°C, recombinant enzyme); Homo sapiens [Tars 2014]
- 0.0033 mM for 4-(ethyldimethylammonio)butanoate (pH 7.0, 37°C, recombinant enzyme); Homo sapiens [Tars 2014]
- 0.0038 mM for (E)-4-(trimethylammonio)but-2-enoate (pH 7.0, 37°C, recombinant enzyme); Homo sapiens [Tars 2014]
- 0.0047 mM for benzeneseleninic acid (pH 7.0, 22°C, 20 min); Homo sapiens [Rydzik 2014a]
- 0.0057 mM for 4-[isopropyl(dimethyl)ammonio]butanoate (pH 7.0, 37°C, recombinant enzyme); Homo sapiens [Tars 2014]
- 0.006 mM for N-(3-hydroxypyridine-2-carbonyl)glycine (pH and temperature not specified in the publication); Homo sapiens [Rydzik 2014b]
- 0.0067 mM for 3-(ethyldimethylammonio)propane-1-sulfonate (pH 7.0, 37°C, recombinant enzyme); Homo sapiens [Tars 2014]
- 0.0068 mM for 3-(1,1-dimethyl-1-vinylhydrazin-1-ium-2-yl)propanoate (pH 7.0, 37°C, recombinant enzyme); Homo sapiens [Tars 2014]
- 0.0072 mM for 3-(1-ethyl-1,1,2-trimethylhydrazin-1-ium-2-yl)propanoate (pH 7.0, 37°C, recombinant enzyme); Homo sapiens [Tars 2014]
- 0.0079 mM for thiram (pH 7.0, 22°C, 20 min); Homo sapiens [Rydzik 2014a]
- 0.0102 mM for 2-(2-carboxyethyl)-1-(2-chloroethyl)-1,1-dimethylhydrazin-1-ium bromide (pH 7.0, 37°C, recombinant enzyme); Homo sapiens [Tars 2014]
- 0.0125 mM for N-(pyridine-2-carbonyl)-L-phenylalanine (pH and temperature not specified in the publication); Homo sapiens [Rydzik 2014b]
- 0.015 mM for 4-([(2E)-3-carboxyprop-2-enoyl](hydroxy)amino)-N,N,N-trimethylbutan-1-aminium (pH and temperature not specified in the publication); Homo sapiens [Lesniak 2019]
- 0.018 mM for N-(1-chloro-4-hydroxyisoquinoline-3-carbonyl)glycine (pH 7.5, 25°C); Homo sapiens [Rydzik 2012]
- 0.019 mM for benzeneselenenic acid (pH 7.0, 22°C, 20 min); Homo sapiens [Rydzik 2014a]
- 0.024 mM for 2-(2-carboxyethyl)-1,1-dimethyl-1-(prop-2-yn-1-yl)-hydrazin-1-ium bromide (pH 7.0, 37°C, recombinant enzyme); Homo sapiens [Tars 2014]
- 0.026 mM for N-(1-chloro-4-hydroxyisoquinoline-3-carbonyl)-L-tryptophan (pH 7.5, temperature not specified in the publication, recombinant enzyme); Homo sapiens [Khan 2016]
- 0.032 mM for N-[(1-chloro-4-hydroxy-3-isoquinolinyl)carbonyl]-glycine (pH 7.0, 22°C, 20 min); Homo sapiens [Rydzik 2014a]
- 0.042 mM for diphenyldiselane (pH 7.0, 22°C, 20 min); Homo sapiens [Rydzik 2014a]
- 0.06 mM for mildronate (pH and temperature not specified in the publication); Homo sapiens [Rydzik 2014b]
- 0.062 mM for 3-(2,2,2-trimethylhydrazinium propionate dihydrate) (pH 7.0, 37°C, recombinant enzyme); Homo sapiens [Tars 2010]
- 0.082 mM for Pyridine 2,4-dicarboxylate (pH 7.5, 25°C); Homo sapiens [Rydzik 2012]
- 0.087 mM for 2-(1,1,1-trimethylhydrazin-1-ium-2-yl)ethanesulfonate (pH 7.0, 37°C, recombinant enzyme); Homo sapiens [Tars 2014]
- 0.088 mM for N-(2-hydroxybenzoyl)-L-phenylalanine (pH and temperature not specified in the publication); Homo sapiens [Rydzik 2014b]
- 0.1 mM for 4-[diethyl(methyl)ammonio]butanoate (pH 7.0, 37°C, recombinant enzyme); Homo sapiens [Tars 2014]
- 0.117 mM for 1,1,1-trimethyl-2-(2-phosphonoethyl)hydrazin-1-ium Iodide (pH 7.0, 37°C, recombinant enzyme); Homo sapiens [Tars 2014]
- 0.119 mM for 3-(1-allyl-1,1-dimethylhydrazin-1-ium-2-yl)propanoate (pH 7.0, 37°C, recombinant enzyme); Homo sapiens [Tars 2014]
- 0.127 mM for 4-[dimethyl(vinyl)ammonio]butanoate (pH 7.0, 37°C, recombinant enzyme); Homo sapiens [Tars 2014]
- 0.14 mM for 3-(1-ethyl-1,1-dimethylhydrazin-1-ium-2-yl)propanoate (pH 7.0, 37°C, recombinant enzyme); Homo sapiens [Tars 2014]
- 0.15 mM for N-(3-hydroxypyridine-2-carbonyl)-D-phenylalanine (pH and temperature not specified in the publication); Homo sapiens [Rydzik 2014b]
- 0.268 mM for 4-[(chloromethyl)dimethylammonio]butanoate (pH 7.0, 37°C, recombinant enzyme); Homo sapiens [Tars 2014]
- 0.343 mM for 4-(trimethylammonio)pentanoate (pH 7.0, 37°C, recombinant enzyme); Homo sapiens [Tars 2014]
- 0.388 mM for 4-(dimethylsulfonio)butanoate (pH 7.0, 37°C, recombinant enzyme); Homo sapiens [Tars 2014]
- 0.459 mM for 3-carboxy-2-chloro-N,N,N-trimethylpropan-1-aminium (pH 7.0, 37°C, recombinant enzyme); Homo sapiens [Tars 2014]
- 0.522 mM for N-(3-hydroxypyridine-2-carbonyl)-beta-alanine (pH and temperature not specified in the publication); Homo sapiens [Rydzik 2014b]
- 0.537 mM for N-(2-hydroxybenzoyl)glycine (pH and temperature not specified in the publication); Homo sapiens [Rydzik 2014b]
- 1 mM for 1-(3-carboxypropyl)pyrrolidin-1-ium (pH 7.0, 37°C, recombinant enzyme); Homo sapiens [Tars 2014]
- 1 mM for 2-(2-carboxyethyl)-1,1-diethyl-1-methylhydrazin-1-ium chloride (pH 7.0, 37°C, recombinant enzyme); Homo sapiens [Tars 2014]
- 1 mM for 3-(1-isopropyl-1,1-dimethylhydrazin-1-ium-2-yl)propanoate (pH 7.0, 37°C, recombinant enzyme); Homo sapiens [Tars 2014]
- 1 mM for 3-(trimethylammonio)cyclohexanecarboxylate (pH 7.0, 37°C, recombinant enzyme); Homo sapiens [Tars 2014]
- 1 mM for 3-[1-(2-aminoethyl)-1,1-dimethylhydrazin-1-ium-2-yl]-propanoate (pH 7.0, 37°C, recombinant enzyme); Homo sapiens [Tars 2014]
- 1 mM for 3-[1-(2-hydroxyethyl)-1,1-dimethylhydrazin-1-ium-2-yl]-propanoate (pH 7.0, 37°C, recombinant enzyme); Homo sapiens [Tars 2014]
- 1 mM for 3-hydroxy-N-(2-phenylethyl)pyridine-2-carboxamide (above, pH and temperature not specified in the publication); Homo sapiens [Rydzik 2014b]
- 1 mM for 4-(benzyldimethylammonio)butanoate (pH 7.0, 37°C, recombinant enzyme); Homo sapiens [Tars 2014]
- 1 mM for 4-(butyldimethylammonio)butanoate (pH 7.0, 37°C, recombinant enzyme); Homo sapiens [Tars 2014]
- 1 mM for 4-(cyclopentyldimethylammonio)butanoate (pH 7.0, 37°C, recombinant enzyme); Homo sapiens [Tars 2014]
- 1 mM for 4-[(2-hydroxyethyl)dimethylammonio]butanoate (pH 7.0, 37°C, recombinant enzyme); Homo sapiens [Tars 2014]
- 1 mM for 4-[(bromomethyl)dimethylammonio]butanoate (pH 7.0, 37°C, recombinant enzyme); Homo sapiens [Tars 2014]
- 1 mM for 4-[(cyclobutylmethyl)dimethylammonio]butanoate (pH 7.0, 37°C, recombinant enzyme); Homo sapiens [Tars 2014]
- 1 mM for 4-[(cyclopropylmethyl)dimethylammonio]butanoate (pH 7.0, 37°C, recombinant enzyme); Homo sapiens [Tars 2014]
- 1 mM for 4-[(iodomethyl)dimethylammonio]butanoate (pH 7.0, 37°C, recombinant enzyme); Homo sapiens [Tars 2014]
- 1 mM for 4-[(methoxymethyl)dimethylammonio]butanoate (pH 7.0, 37°C, recombinant enzyme); Homo sapiens [Tars 2014]
- 1 mM for 4-[dimethyl(propyl)ammonio]butanoate (pH 7.0, 37°C, recombinant enzyme); Homo sapiens [Tars 2014]
- 1 mM for 5-(trimethylammonio)pentanoate (pH 7.0, 37°C, recombinant enzyme); Homo sapiens [Tars 2014]
- 1 mM for N,N,N-trimethyl-3-(1H-tetrazol-5-yl)propan-1-aminium (pH 7.0, 37°C, recombinant enzyme); Homo sapiens [Tars 2014]
- 1 mM for N-(3-hydroxypyridine-2-carbonyl)glycine (above, pH and temperature not specified in the publication); Homo sapiens [Rydzik 2014b]

KM:
- Michaelis-Menten kinetics; Homo sapiens, Pseudomonas sp. [Rydzik 2014c]
- kinetic analysis, overview; Pseudomonas sp. [Kamps 2016]
- 0.0042 mM for 4-Trimethylammoniobutanoate (pH 7.5, temperature not specified in the publication); Homo sapiens [Rydzik 2014c]
- 0.012 mM for (3S)-3-fluoro-4-(trimethylammonio)butanoate (co-substrate: 2-oxoglutarate, pH 7.5, 25°C, NMR assay); Homo sapiens [Rydzik 2012]
- 0.012 mM for Fe2+; Bos taurus [Kondo 1981]
- 0.013 mM for 4-Trimethylammoniobutanoate (apparent kinetic constant (Km), in liver of 1-day-old domestic pig, pH 7.4, 37°C); Sus scrofa [Lin 2020]
- 0.018 mM for 2-oxoglutarate; Pseudomonas sp. [Ng 1991]
- 0.02 mM for (2S)-3-carboxy-N-(fluoromethyl)-2-hydroxy-N,N-dimethylpropan-1-aminium (pH 7.5, temperature not specified in the publication); Homo sapiens [Rydzik 2014c]
- 0.02 mM for (3R)-3-fluoro-4-(trimethylammonio)butanoate (pH 7.5, temperature not specified in the publication); Homo sapiens [Rydzik 2014c]
- 0.025 mM for 4-Trimethylammoniobutanoate (apparent kinetic constant (Km), in liver of 7-day-old domestic pig, pH 7.4, 37°C); Sus scrofa [Lin 2020]
- 0.026 mM for 2-oxoglutarate (co-substrate: 4-(trimethylammonio)butanoic acid, pH 7.5, 25°C, NMR assay); Homo sapiens [Rydzik 2012]
- 0.026 mM for 4-Trimethylammoniobutanoate (apparent kinetic constant (Km), in liver of 56-day-old domestic pig, pH 7.4, 37°C); Sus scrofa [Lin 2020]
- 0.0275 mM for 4-Trimethylammoniobutanoate (pH 7.0, 37°C, recombinant enzyme); Homo sapiens [Tars 2010]
- 0.029 mM for gamma-butyrobetaine; Rattus norvegicus [Wehbie 1988]
- 0.032 mM for 4-Trimethylammoniobutanoate (apparent kinetic constant (Km), in kidney of 1-day-old domestic pig, pH 7.4, 37°C); Sus scrofa [Lin 2020]
- 0.037 mM for 4-Trimethylammoniobutanoate (apparent kinetic constant (Km), in kidney of 56-day-old domestic pig, pH 7.4, 37°C); Sus scrofa [Lin 2020]
- 0.038 mM for 4-Trimethylammoniobutanoate (apparent kinetic constant (Km), in liver of 21-day-old domestic pig, pH 7.4, 37°C); Sus scrofa [Lin 2020]
- 0.04 mM for 4-Dimethylaminobutyric acid (in 20mM potassium phosphate buffer (pH 7.4) containing 50 mM KCl, 3mM 2-oxoglutarate, 10 mM sodium ascorbate, 0.5 mM DTT, 0.5 mM ammonium iron sulfate, 2.5 mg/ml bovine serum albumin, 0.01% (w/v) Triton X-100 and 2 mM 6-N-trimethyllysine); Mus musculus [van Vlies 2006]
- 0.041 mM for 4-Trimethylammoniobutanoate (apparent kinetic constant (Km), in liver of 35-day-old domestic pig, pH 7.4, 37°C); Sus scrofa [Lin 2020]
- 0.052 mM for L-carnitine; Rattus norvegicus [Wehbie 1988]
- 0.053 mM for 4-Trimethylammoniobutanoate (apparent kinetic constant (Km), in liver of newborn domestic pig, pH 7.4, 37°C); Sus scrofa [Lin 2020]
- 0.06 mM for 4-Trimethylammoniobutanoate (apparent kinetic constant (Km), in liver of 210-day-old domestic pig, pH 7.4, 37°C); Sus scrofa [Lin 2020]
- 0.061 mM for 4-Trimethylammoniobutanoate (apparent kinetic constant (Km), in kidney of 7-day-old domestic pig, pH 7.4, 37°C); Sus scrofa [Lin 2020]
- 0.063 mM for 2-oxoglutarate (in 20mM potassium phosphate buffer (pH 7.4) containing 50 mM KCl, 3mM 2-oxoglutarate, 10 mM sodium ascorbate, 0.5 mM DTT, 0.5 mM ammonium iron sulfate, 2.5 mg/ml bovine serum albumin, 0.01% (w/v) Triton X-100 and 2 mM 6-N-trimethyllysine); Mus musculus [van Vlies 2006]
- 0.063 mM for 4-Trimethylammoniobutanoate (apparent kinetic constant (Km), in kidney of 21-day-old domestic pig, pH 7.4, 37°C); Sus scrofa [Lin 2020]
- 0.074 mM for 4-Trimethylammoniobutanoate (apparent kinetic constant (Km), in kidney of 210-day-old domestic pig, pH 7.4, 37°C); Sus scrofa [Lin 2020]
- 0.08 mM for gamma-butyrobetaine; Rattus norvegicus [Galland 1998]
- 0.083 mM for (3S)-3-fluoro-4-(trimethylammonio)butanoate (co-substrate: 2-oxoglutarate, pH 7.5, 25°C, fluoride assay); Homo sapiens [Rydzik 2012]
- 0.086 mM for 4-Trimethylammoniobutanoate (apparent kinetic constant (Km), in kidney of 35-day-old domestic pig, pH 7.4, 37°C); Sus scrofa [Lin 2020]
- 0.1-0.13 mM for 2-oxoglutarate (gamma-butyrobetaine, values about the same for all three isozymes); Homo sapiens [Lindstedt 1984]
- 0.119 mM for 4-Trimethylammoniobutanoate (apparent kinetic constant (Km), in kidney of newborn domestic pig, pH 7.4, 37°C); Sus scrofa [Lin 2020]
- 0.125 mM for 2-oxo-glutarate; Rattus norvegicus [Galland 1998]
- 0.15 mM for 2-oxoglutarate (co-substrate: (3S)-3-fluoro-4-(trimethylammonio)butanoate, pH 7.5, 25°C, NMR assay); Homo sapiens [Rydzik 2012]
- 0.153 mM for 2-oxoglutarate (pH 7.5, temperature not specified in the publication); Homo sapiens [Rydzik 2014c]
- 0.16 mM for 4-(trimethylammonio)butanoic acid (co-substrate: 2-oxoglutarate, pH 7.5, 25°C, NMR assay); Homo sapiens [Rydzik 2012]
- 0.163 mM for 4-Trimethylammoniobutanoate (pH 7.5, temperature not specified in the publication, only the Michaelis-Menten range is fitted); Pseudomonas sp. [Rydzik 2014c]
- 0.25 mM for 2-oxoglutarate; Homo sapiens [Holme 1982]
- 0.412 mM for (2S)-3-carboxy-N-(fluoromethyl)-2-hydroxy-N,N-dimethylpropan-1-aminium (pH 7.5, temperature not specified in the publication); Pseudomonas sp. [Rydzik 2014c]
- 0.47 mM for 2-oxoglutarate (co-substrate: (3S)-3-fluoro-4-(trimethylammonio)butanoate, pH 7.5, 25°C, fluoride assay); Homo sapiens [Rydzik 2012]
- 0.47 mM for D-carnitine; Rattus norvegicus [Wehbie 1988]
- 0.5 mM for 2-oxoglutarate; Rattus norvegicus [Lindstedt 1970]
- 0.51 mM for gamma-butyrobetaine; Bos taurus [Kondo 1981]
- 0.532 mM for 2-oxoglutarate (pH 7.5, temperature not specified in the publication); Pseudomonas sp. [Rydzik 2014c]
- 0.623 mM for (3R)-3-fluoro-4-(trimethylammonio)butanoate (pH 7.5, temperature not specified in the publication); Pseudomonas sp. [Rydzik 2014c]
- 0.82 mM for 2-oxoglutarate; Bos taurus [Kondo 1981]
- 1 mM for 4-Trimethylammoniobutanoate (pH 7.5, 23°C); Pseudomonas sp. [Kamps 2016]
- 1.2 mM for (3-carboxypropyl)(trimethyl)phosphanium (pH 7.5, 23°C); Pseudomonas sp. [Kamps 2016]
- 1.37 mM for (3-carboxypropyl)(trimethyl)arsanium (pH 7.5, 23°C); Pseudomonas sp. [Kamps 2016]
- 2.4 mM for gamma-butyrobetaine; Pseudomonas sp. [Ziering 1990]
- 2.474 mM for 4-Trimethylammoniobutanoate (pH 7.5, temperature not specified in the publication, the whole range is fitted); Pseudomonas sp. [Rydzik 2014c]

kcat:
- 0.059 s-1 for (3R)-3-fluoro-4-(trimethylammonio)butanoate (pH 7.5, temperature not specified in the publication); Pseudomonas sp. [Rydzik 2014c]
- 0.1 s-1 for (3S)-3-fluoro-4-(trimethylammonio)butanoate (co-substrate: 2-oxoglutarate, pH 7.5, 25°C, NMR assay); Homo sapiens [Rydzik 2012]
- 0.14 s-1 for (3R)-3-fluoro-4-(trimethylammonio)butanoate (pH 7.5, temperature not specified in the publication); Homo sapiens [Rydzik 2014c]
- 0.3 s-1 for (2S)-3-carboxy-N-(fluoromethyl)-2-hydroxy-N,N-dimethylpropan-1-aminium (pH 7.5, temperature not specified in the publication); Homo sapiens [Rydzik 2014c]
- 0.39 s-1 for 2-oxoglutarate (co-substrate: (3S)-3-fluoro-4-(trimethylammonio)butanoate, pH 7.5, 25°C, NMR assay); Homo sapiens [Rydzik 2012]
- 0.55 s-1 for 2-oxoglutarate (co-substrate: (3S)-3-fluoro-4-(trimethylammonio)butanoate, pH 7.5, 25°C, fluoride assay); Homo sapiens [Rydzik 2012]
- 0.62 s-1 for (3S)-3-fluoro-4-(trimethylammonio)butanoate (co-substrate: 2-oxoglutarate, pH 7.5, 25°C, fluoride assay); Homo sapiens [Rydzik 2012]
- 0.83 s-1 for 4-Trimethylammoniobutanoate (pH 7.5, temperature not specified in the publication); Homo sapiens [Rydzik 2014c]
- 1.6 s-1 for 2-oxoglutarate (pH 7.5, temperature not specified in the publication); Homo sapiens [Rydzik 2014c]
- 2.61 s-1 for (3-carboxypropyl)(trimethyl)arsanium (pH 7.5, 23°C); Pseudomonas sp. [Kamps 2016]
- 21.3 s-1 for 4-Trimethylammoniobutanoate (pH 7.5, temperature not specified in the publication); Pseudomonas sp. [Rydzik 2014c]
- 3.5 s-1 for 2-oxoglutarate (pH 7.5, temperature not specified in the publication); Pseudomonas sp. [Rydzik 2014c]
- 34 s-1 for gamma-butyrobetaine; Pseudomonas sp. [Lindstedt 1977]
- 4.13 s-1 for (3-carboxypropyl)(trimethyl)phosphanium (pH 7.5, 23°C); Pseudomonas sp. [Kamps 2016]
- 5 s-1 for (2S)-3-carboxy-N-(fluoromethyl)-2-hydroxy-N,N-dimethylpropan-1-aminium (pH 7.5, temperature not specified in the publication); Pseudomonas sp. [Rydzik 2014c]
- 5.1 s-1 for 2-oxoglutarate (co-substrate: 4-(trimethylammonio)butanoic acid, pH 7.5, 25°C, NMR assay); Homo sapiens [Rydzik 2012]
- 5.3 s-1 for 4-(trimethylammonio)butanoic acid (co-substrate: 2-oxoglutarate, pH 7.5, 25°C, NMR assay); Homo sapiens [Rydzik 2012]
- 7.02 s-1 for 4-Trimethylammoniobutanoate (pH 7.5, 23°C); Pseudomonas sp. [Kamps 2016]

Specific activity:
- BBH mRNA is detected during the suckling period onwards and its abundance is not changed significantly by maturation, expression of BBH mRNA is undetectable in foetuses and newborn rats, it is measurable in suckling rats, no significant differences are observed between cortical and medullar BBH mRNA levels; Rattus norvegicus [Garcia-Delgado 2009]
- levels of liver mRNA BBH are approx. 650times and 2times greater than the maximal values measured in kidneys; Rattus norvegicus [Garcia-Delgado 2009]
- value below 0.00001 mM in skeletal muscle, heart, colon, lung, spleen; Sus scrofa [Fischer 2009]
- 0.00000125 µmol/min/mg (value below, activity in heart); Sus scrofa [Hirche 2009]
- 0.00000125 µmol/min/mg (value below, activity in skeletal muscle); Sus scrofa [Hirche 2009]
- 0.000008 µmol/min/mg (activity in spleen); Sus scrofa [Hirche 2009]
- 0.000018 µmol/min/mg (activity in brain); Sus scrofa [Hirche 2009]
- 0.00007 µmol/min/mg (activity in ileum); Sus scrofa [Hirche 2009]
- 0.000393 µmol/min/mg (activity in liver); Sus scrofa [Hirche 2009]
- 0.0004 µmol/min/mg (activity of gamma-butyrobetaine dioxygenase in liver); Sus scrofa [Fischer 2009]
- 0.0014 µmol/min/mg; Rattus norvegicus [Lindstedt 1967]
- 0.002367 µmol/min/mg (activity in kidney); Sus scrofa [Hirche 2009]
- 0.0024 µmol/min/mg (activity of gamma-butyrobetaine dioxygenase in kidney); Sus scrofa [Fischer 2009]
- 0.003 µmol/min/mg; Rattus norvegicus [Lindstedt 1970]
- 0.0274 µmol/min/mg; Rattus norvegicus [Punekar 1987]
- 0.053 µmol/min/mg; Bos taurus [Kondo 1981]
- 0.162 µmol/min/mg (human kidney); Homo sapiens [Holme 1982]
- 1.02-1.74 µmol/min/mg (three isozymes of mammalian enzyme); Homo sapiens [Lindstedt 1984]
- 21.6 µmol/min/mg; Pseudomonas sp. [Lindstedt 1977]
- 25 µmol/min/mg; Pseudomonas sp. [Ng 1991]

Function:
- homology structure modeling with bound Ni2+ and N-oxalglycine, modeled based on human BBOX structure, DB ID 2O2G; Pseudomonas sp. [Rydzik 2014c]
- drug target (inhibitors of gamma-butyrobetaine hydroxylase 1 (BBOX1) could be a potential therapeutic option for Triple-negative breast cancer); Homo sapiens [Liao 2020]
- evolution (comparison of properties, substrate specificities, and structures of the human enzyme (PDB ID 3O2G) and the enzyme from Pseudomonas sp. AK1, detailed overview); Homo sapiens, Pseudomonas sp. [Rydzik 2014c]
- evolution (the GBBH residues involved in zinc binding are evolutionary conserved in all sequenced eukaryotes more complex than Caenorhabditis elegans); Homo sapiens [Tars 2010]
- evolution (the enzyme belongs to the 2-oxoglutarate/Fe(II) dependent oxygenase family); Homo sapiens, Pseudomonas sp. [Rydzik 2014a, Kamps 2016, Khan 2016]
- evolution (the enzyme belongs to the superfamily of Fe(II) and 2OG dependent dioxygenases); Homo sapiens [Rydzik 2014b]
- metabolism (gamma-butyrobetaine hydroxylase (BBOX) catalyses the final step in the biosynthesis of carnitine i.e. the stereoselective hydroxylation of gamma-butyrobetaine (GBB)); Homo sapiens, Pseudomonas sp. [Rydzik 2014c]
- metabolism (gamma-butyrobetaine hydroxylase (BBOX) catalyses the final step of carnitine biosynthesis); Homo sapiens [Rydzik 2014b]
- metabolism (last limiting enzyme of the L-carnitine biosynthesis pathway and plays an important role in catalyzing the hydroxylation of gamma-butyrobetaine to L-carnitine); Sus scrofa [Lin 2020]
- metabolism (the enzyme catalyses the second, essential step of carnitine biosynthesis); Homo sapiens [Rydzik 2014a]
- metabolism (the enzyme catalyzes the final step in the biosynthesis of L-carnitine in humans); Homo sapiens [Lesniak 2019]
- physiological function (GBBH is a 2-ketoglutarate-dependent dioxygenase that catalyzes the biosynthesis of L-carnitine by hydroxylation of gamma-butyrobetaine. L-Carnitine is required for the transport of long-chain fatty acids into mitochondria for generating metabolic energy); Homo sapiens [Tars 2010]
- physiological function (biosynthesis of carnitine, important role in beta-oxidation of fatty acid); Rattus norvegicus [Fujita 2009]
- physiological function (enzyme BBOX catalyses the stereospecific C-3 hydroxylation of gamma-butyrobetaine (GBB) to give L-carnitine); Homo sapiens [Rydzik 2014b]
- physiological function (gamma-butyrobetaine hydroxylase (BBOX) catalyzes the conversion of gamma butyrobetaine (GBB) to L-carnitine, which is involved in the generation of metabolic energy from long-chain fatty acids); Homo sapiens [Tars 2014]
- physiological function (gamma-butyrobetaine hydroxylase (BBOX) is a 2-oxoglutarate-dependent oxygenase that catalyses the stereoselective C-3 hydroxylation of gamma-butyrobetaine to give L-carnitine. L-Carnitine is involved in fatty acid metabolism); Homo sapiens [Khan 2016]
- physiological function (gamma-butyrobetaine hydroxylase (BBOX) is a nonheme Fe(II)- and 2-oxoglutarate-dependent oxygenase that catalyzes the stereoselective hydroxylation of an unactivated C-H bond of gamma-butyrobetaine in the final step of carnitine biosynthesis); Pseudomonas sp. [Kamps 2016]

Expression:
- highest mRNA concentrations in epididymis and in kidney. In heart, colon, small intestine, lung, spleen, testes and brain lower mRNA levels compared to liver. In skeletal muscle almost absent mRNA amount; Sus scrofa [Fischer 2009]
- up-regulated (activity of gamma-butyrobetaine dioxygenase lowest at birth in liver and kidney, but increase until age of 2 weeks); Sus scrofa [Fischer 2009]
- up-regulated (detection of mRNA levels during suckling period onwards, expression is ontogenically regulated); Rattus norvegicus [Garcia-Delgado 2009]
- up-regulated (hepatic activity is low at birth but increases after 1 day. By 21 days, the activity rises by 6.6fold and remains constant after 56 days. Renal activity is higher than in liver at birth but remains constant through 35 days. By 56 days, the velocity increases by 44% over the activity at birth); Sus scrofa [Lin 2020]

References:
[Lindstedt 1970] Lindstedt, G.; Lindstedt, S. Cofactor requirements of gamma-butyrobetaine hydroxylase from rat liver (1970), J. Biol. Chem., 245, 4178-4186.
[Lindstedt 1977] Lindstedt, G.; Lindstedt, S.; Nordin, I. Purification and properties of gamma-butyrobetaine hydroxylase from Pseudomonas sp AK 1 (1977), Biochemistry, 16, 2181-2188.
[Kondo 1981] Kondo, A.; Blanchard, J.S.; Englard, S. Purification and properties of calf liver gamma-butyrobetaine hydroxylase (1981), Arch. Biochem. Biophys., 212, 338-346.
[Holme 1982] Holme, E.; Lindstedt, S.; Nordin, I. Uncoupling in the gamma-butyrobetaine hydroxylase reaction by D- and L-carnitine (1982), Biochem. Biophys. Res. Commun., 107, 518-524.
[Lindstedt 1984] Lindstedt, S.; Nordin, I. Multiple forms of gamma-butyrobetaine hydroxylase (EC 1.14.11.1) (1984), Biochem. J., 223, 119-127.
[Punekar 1987] Punekar, N.S.; Wehbie, R.S.; Lardy, H.A. gamma-Butyrobetaine hydroxylase and the protective role of glutathione peroxidase (1987), J. Biol. Chem., 262, 6720-6724.
[Wehbie 1988] Wehbie, R.S.; Punekar, N.S.; Lardy, H.A. Rat liver gamma-butyrobetaine hydroxylase catalyzed reaction: influence of potassium, substrates, and substrate analogues on hydroxylation and decarboxylation (1988), Biochemistry, 27, 2222-2228.
[Ziering 1990] Ziering, D.L.; Pascal, R.A. Mechanism-based inhibition of bacterial gamma-butyrobetaine hydroxylase (1990), J. Am. Chem. Soc., 112, 834-838.
[Ng 1991] Ng, S.F.; Hanauske-Abel, H.M.; Englard, S. Cosubstrate binding site of Pseudomonas sp. AK1 gamma-butyrobetaine hydroxylase. Interactions with structural analogs of alpha-ketoglutarate (1991), J. Biol. Chem., 266, 1526-1533.
[Lindstedt 1967] Lindstedt, G. Hydroxylation of gamma-butyrobetaine to carnitine in rat liver (1967), Biochemistry, 6, 1271-1282.
[Galland 1998] Galland, S.; Le Borgne, F.; Guyonnet, D.; Clouet, P.; Demarquoy, J. Purification and characterization of the rat liver gamma-butyrobetaine hydroxylase (1998), Mol. Cell. Biochem., 178, 163-168.
[van Vlies 2006] van Vlies, N.; Wanders, R.J.; Vaz, F.M. Measurement of carnitine biosynthesis enzyme activities by tandem mass spectrometry: differences between the mouse and the rat (2006), Anal. Biochem., 354, 132-139.
[Debreceni 2005] Debreceni, B.; Farkas, V.; Fischer, G.M.; Sandor, A. Effect of aromatic ring-containing drugs on carnitine biosynthesis in rats with special regard to p-aminomethylbenzoic acid (2005), Metab. Clin. Exp., 54, 1582-1586.
[Fujita 2009] Fujita, M.; Nakanishi, T.; Shibue, Y.; Kobayashi, D.; Moseley, R.H.; Shirasaka, Y.; Tamai, I. Hepatic uptake of gamma-butyrobetaine, a precursor of carnitine biosynthesis, in rats (2009), Am. J. Physiol. Gastrointest. Liver Physiol., 297, G681-G686.
[Fischer 2009] Fischer, M.; Keller, J.; Hirche, F.; Kluge, H.; Ringseis, R.; Eder, K. Activities of gamma-butyrobetaine dioxygenase and concentrations of carnitine in tissues of pigs (2009), Comp. Biochem. Physiol. A, 153, 324-331.
[Hirche 2009] Hirche, F.; Fischer, M.; Keller, J.; Eder, K. Determination of carnitine, its short chain acyl esters and metabolic precursors trimethyllysine and gamma-butyrobetaine by quasi-solid phase extraction and MS/MS detection (2009), J. Chromatogr. B, 877, 2158-2162.
[Garcia-Delgado 2009] Garcia-Delgado, M.; Peral, M.J.; Duran, J.M.; Garcia-Miranda, P.; Calonge, M.L.; Ilundain, A.A. Ontogeny of Na(+)/L-carnitine transporter and of gamma-trimethylaminobutyraldehyde dehydrogenase and gamma-butyrobetaine hydroxylase genes expression in rat kidney (2009), Mech. Ageing Dev., 130, 227-233.
[Tars 2010] Tars, K.; Rumnieks, J.; Zeltins, A.; Kazaks, A.; Kotelovica, S.; Leonciks, A.; Sharipo, J.; Viksna, A.; Kuka, J.; Liepinsh, E.; Dambrova, M. Crystal structure of human gamma-butyrobetaine hydroxylase (2010), Biochem. Biophys. Res. Commun., 398, 634-639.
[Rydzik 2012] Rydzik, A.M.; Leung, I.K.; Kochan, G.T.; Thalhammer, A.; Oppermann, U.; Claridge, T.D.; Schofield, C.J. Development and application of a fluoride-detection-based fluorescence assay for gamma-butyrobetaine hydroxylase (2012), ChemBioChem, 13, 1559-1563.
[Rydzik 2014a] Rydzik, A.M.; Brem, J.; Struwe, W.B.; Kochan, G.T.; Benesch, J.L.; Schofield, C.J. Ejection of structural zinc leads to inhibition of gamma-butyrobetaine hydroxylase (2014), Bioorg. Med. Chem. Lett., 24, 4954-4957 .
[Rydzik 2014b] Rydzik, A.M.; Chowdhury, R.; Kochan, G.T.; Williams, S.T.; McDonough, M.A.; Kawamura, A.; Schofield, C.J. Modulating carnitine levels by targeting its biosynthesis pathway - selective inhibition of gamma-butyrobetaine hydroxylase (2014), Chem. Sci., 5, 1765-1771 .
[Kamps 2016] Kamps, J.J.; Khan, A.; Choi, H.; Lesniak, R.K.; Brem, J.; Rydzik, A.M.; McDonough, M.A.; Schofield, C.J.; Claridge, T.D.; Mecinovic, J. Cation-Pi interactions contribute to substrate recognition in gamma-butyrobetaine hydroxylase catalysis (2016), Chemistry, 22, 1270-1276 .
[Tars 2014] Tars, K.; Leitans, J.; Kazaks, A.; Zelencova, D.; Liepinsh, E.; Kuka, J.; Makrecka, M.; Lola, D.; Andrianovs, V.; Gustina, D.; Grinberga, S.; Liepinsh, E.; Kalvinsh, I.; Dambrova, M.; Loza, E.; Pugovics, O. Targeting carnitine biosynthesis discovery of new inhibitors against gamma-butyrobetaine hydroxylase (2014), J. Med. Chem., 57, 2213-2236 .
[Khan 2016] Khan, A.; Lesniak, R.; Brem, J.; Rydzik, A.; Choi, H.; Leung, I.; McDonough, M.; Schofield, C.; Claridge, T. Development and application of ligand-based NMR screening assays for gamma-butyrobetaine hydroxylase (2016), MedChemComm, 7, 873-880 .
[Rydzik 2014c] Rydzik, A.M.; Leung, I.K.; Kochan, G.T.; Loik, N.D.; Henry, L.; McDonough, M.A.; Claridge, T.D.; Schofield, C.J. Comparison of the substrate selectivity and biochemical properties of human and bacterial gamma-butyrobetaine hydroxylase (2014), Org. Biomol. Chem., 12, 6354-6358 .
[Lin 2020] Lin, X.; Lyvers Peffer, P.A.; Woodworth, J.; Odle, J. Ontogeny of carnitine biosynthesis in Sus scrofa domesticus, inferred from gamma-butyrobetaine hydroxylase (dioxygenase) activity and substrate inhibition (2020), Am. J. Physiol. Regul. Integr. Comp. Physiol., 319, R43-R49 .
[Lesniak 2019] Lesniak, R.K.; Rydzik, A.M.; Kamps, J.J.A.G.; Kahn, A.; Claridge, T.D.W.; Schofield, C.J. 19F NMR studies on gamma-butyrobetaine hydroxylase provide mechanistic insights and suggest a dual inhibition mode (2019), Chem. Commun. (Camb.), 55, 14717-14720 .
[Liao 2020] Liao, C.; Zhang, Q. BBOX1 promotes triple-negative breast cancer progression by controlling IP3R3 stability (2020), Mol. Cell. Oncol., 7, 1813526 .